# References for The Tumor Necrosis Factor Ligand Member 6 (TNFL6) Family (TC 8.A.177)

Fliegel, L. (2021). Role of Genetic Mutations of the Na/H Exchanger Isoform 1, in Human Disease and Protein Targeting and Activity. Mol. Cell Biochem 476: 1221-1232.
Madaio, M.P., I. Czikora, N. Kvirkvelia, M. McMenamin, Q. Yue, T. Liu, H.A. Toque, S. Sridhar, K. Covington, R. Alaisami, P.M. O''Connor, R.W. Caldwell, J.K. Chen, M. Clauss, M.W. Brands, D.C. Eaton, M.J. Romero, and R. Lucas. (2019). The TNF-derived TIP peptide activates the epithelial sodium channel and ameliorates experimental nephrotoxic serum nephritis. Kidney Int 95: 1359-1372.
Martin-Malpartida, P., S. Arrastia-Casado, J. Farrera-Sinfreu, R. Lucas, H. Fischer, B. Fischer, D.C. Eaton, S. Tzotzos, and M.J. Macias. (2022). Conformational ensemble of the TNF-derived peptide solnatide in solution. Comput Struct Biotechnol J 20: 2082-2090.
Monet, M., M. Poët, S. Tauzin, A. Fouqué, A. Cophignon, D. Lagadic-Gossmann, P. Vacher, P. Legembre, and L. Counillon. (2016). The cleaved FAS ligand activates the Na+/H+ exchanger NHE1 through Akt/ROCK1 to stimulate cell motility. Sci Rep 6: 28008.